# Etomidoline (JAN/INN)
KEGG drug D01359
Also called: Smedolin (TN)

Properties:
- Formula: C23H29N3O2
- Exact mass: 379.2260
- Mol weight: 379.49

Efficacy:
- Antispasmodic, Muscarinic acetylcholine receptor antagonist

Pathways of the targets:
- Neuroactive ligand-receptor interaction (hsa04080)
- Cholinergic synapse (hsa04725)
- Gastric acid secretion (hsa04971)

Interactions:
- Drug interaction

Class:
- Neuropsychiatric agent
- DG01491  Muscarinic cholinergic receptor antagonist

Classification:
- Drug groups > Neuropsychiatric agent > DG01491  Muscarinic cholinergic receptor antagonist
- Target-based classification of drugs > G Protein-coupled receptors > Rhodopsin family > Acetylcholine (muscarinic) > CHRM

Cross-references:
- CAS: 21590-92-1
- PubChem: 7848422
- ChEBI: 31584
- LigandBox: D01359
- J-GLOBAL: J3.152F
